Pathway figure: Known functions of FMDV non-structural proteins on immune escape
Paper: Molecular Mechanisms of Immune Escape for Foot-and-Mouth Disease Virus. Bo Yang, et al. Pathogens. 2020 Sep;9(9):729. PMC7558374, F3
Text mining of the figure suggests these Homo sapiens genes: NOD2, DCTN3, TRAF3, TANK, ATG12, TRAF2, TRAF6, TBK1, STAT1, STAT2, IRF9, IRF3, IRF7, ELF3, EIF4E, ADNP
Text mining of the figure suggests these Mus musculus genes: Nod2, Dctn3, Traf3, Tank, Atg12, Traf2, Traf6, Tbk1, Stat1, Stat2, Irf9, Irf3, Irf7, Elf3, Eif4e, H3, Ifna, Adnp

Caption: Known functions of FMDV non-structural proteins on immune escape. Red or yellow arrow: activation of downstream protein. Red or yellow line with vertical stub: inhibition of downstream proteins. As shown in the figure. FMDV structural proteins mainly targets IFN signal pathway, NF-κB pathway, JAK-STAT pathway, MAPK pathway, autophagy-related pathway and host transcription-related protein. FMDV (Lpro, 2B, 3A, 3B, 3C) can directly or indirectly act on retinoic acid-induced gene I-like receptor (RLR) to inhibit innate immunity. FMDV 3A and 3B reduce the expression of junction protein VISA at the transcriptional or protein level. Lpro, 2B and 3A can directly or indirectly target IRF3 to inhibit interferon production. 3C proteins inhibit JAK-STAT signaling pathway, thus inhibiting ISGs production. Lpro and 3C inhibit the synthesis of antiviral molecules by cutting related factors of host transcription and translation. Lpro protein can not only induce apoptosis, but also inhibit host cell apoptosis and promote virus replication, which is achieved by blocking the translation of α-IFN and inhibiting PKR synthesis. 2C can promote virus replication by regulating autophagy. eIF4G: eukaryotic initiation factor 4G; NF-κB: nuclear factor kappa B; IRF3: interferon regulatory factor 3; IRF7: interferon regulatory factor 7; RIG-I: retinoic acid inducible gene I; TBK1: TANK binding kinase I; TRAF6: TNF receptor-associated factor 6; TRAF3: TNF receptor-associated factor 3; ADNP: activity-dependent neuroprotective protein; LGP2: Laboratory of Genetics and Physiology 2; MDA5: melanoma differentiation associated factor 5; CypA: cyclophilin A; NOD2: nucleotide-binding oligomerization domain 2; DCTN3: dynactin 3; DDX56: DEAD-box helicase 56; Sam68: 68 kDa Src-associated substrate during mitosis; VISA: virus-induced signaling adapter.
